Organism: Geobacillus sp. (strain WCH70)

Sub-pathway: L-histidine from 5-phospho-alpha-D-ribose 1-diphosphate
Step 1 of 9: ATP phosphoribosyltransferase, gene hisG (GWCH70_2980), UniProt C5D7P3, EC 2.4.2.17
  1-(5-phospho-beta-D-ribosyl)-ATP + diphosphate = 5-phospho-alpha-D-ribose 1-diphosphate + ATP [RHEA:18473]
  Location: Cytoplasm
  Evidence for the pathway: by sequence model
Step 1 of 9: ATP phosphoribosyltransferase regulatory subunit, gene hisZ (GWCH70_2981), UniProt C5D7P4
  Location: Cytoplasm
  Function: Required for the first step of histidine biosynthesis. May allow the feedback regulation of ATP phosphoribosyltransferase activity by histidine.
  Evidence for the pathway: by sequence model
Step 5 of 9: Imidazole glycerol phosphate synthase subunit HisF, gene hisF (GWCH70_2975), UniProt C5D7N8, EC 4.3.2.10
  5-[(5-phospho-1-deoxy-D-ribulos-1-ylimino)methylamino]-1-(5-phospho-beta-D-ribosyl)imidazole-4-carboxamide + L-glutamine = D-erythro-1-(imidazol-4-yl)glycerol 3-phosphate + 5-amino-1-(5-phospho-beta-D-ribosyl)imidazole-4-carboxamide + L-glutamate + H(+) [RHEA:24793]
  Location: Cytoplasm
  Evidence for the pathway: by sequence model
Step 5 of 9: Imidazole glycerol phosphate synthase subunit HisH, gene hisH (GWCH70_2977), UniProt C5D7P0, EC 4.3.2.10, 3.5.1.2
  5-[(5-phospho-1-deoxy-D-ribulos-1-ylimino)methylamino]-1-(5-phospho-beta-D-ribosyl)imidazole-4-carboxamide + L-glutamine = D-erythro-1-(imidazol-4-yl)glycerol 3-phosphate + 5-amino-1-(5-phospho-beta-D-ribosyl)imidazole-4-carboxamide + L-glutamate + H(+) [RHEA:24793]
  L-glutamine + H2O = L-glutamate + NH4(+) [RHEA:15889]
  Location: Cytoplasm
  Evidence for the pathway: by sequence model
Step 6 of 9: Imidazoleglycerol-phosphate dehydratase, gene hisB (GWCH70_2978), UniProt C5D7P1, EC 4.2.1.19
  D-erythro-1-(imidazol-4-yl)glycerol 3-phosphate = 3-(imidazol-4-yl)-2-oxopropyl phosphate + H2O [RHEA:11040]
  Location: Cytoplasm
  Evidence for the pathway: by sequence model
Step 7 of 9: Histidinol-phosphate aminotransferase, gene hisC (GWCH70_2137), UniProt C5D3D2, EC 2.6.1.9
  L-histidinol phosphate + 2-oxoglutarate = 3-(imidazol-4-yl)-2-oxopropyl phosphate + L-glutamate [RHEA:23744]
  Cofactors: pyridoxal 5'-phosphate
  Evidence for the pathway: by sequence model

Pathway: L-histidine biosynthesis (amino-acid biosynthesis) in Geobacillus sp. (strain WCH70).
